Purine metabolism in Acinetobacter baumannii ATCC 17978
Subsystem of iACB23LX: Novel high-quality model of A. baumannii ATCC 17978 (BioModels MODEL2309120001), a genome-scale metabolic model of Acinetobacter baumannii ATCC 17978. It holds 72 reactions and 82 genes.

reaction | equation | compartment | EC | gene rule | PMID
ADK1: Adenylate kinase | AMP + ATP <=> 2 ADP | cytosol | 2.7.4.3 | YP_001084057.1 | -
ADNCYC: Adenylate cyclase | ATP => CAMP + Diphosphate | cytosol | 4.6.1.1 | YP_001084654.1 or YP_001084655.1 or YP_001085892.1 or YP_001086295.1 | -
PDE1: 3',5'-cyclic-nucleotide phosphodiesterase | CAMP + H2O => AMP + H+ | cytosol | 3.1.4.17, 3.1.4.53 | YP_001083326.1 or YP_001084284.1 | -
ADPRDP: ADPribose diphosphatase | ADPribose + H2O => AMP + 2 H+ + Alpha-D-Ribose 5-phosphate | cytosol | 3.6.1.13 | YP_001083327.1 or YP_001085240.1 | -
PPM: Phosphopentomutase | Alpha-D-Ribose 1-phosphate <=> Alpha-D-Ribose 5-phosphate | cytosol | 5.4.2.2, 5.4.2.7 | YP_001083163.1 or YP_001083921.1 | -
PRPPS: Phosphoribosylpyrophosphate synthetase | ATP + Alpha-D-Ribose 5-phosphate <=> AMP + H+ + 5-Phospho-alpha-D-ribose 1-diphosphate | cytosol | 2.7.6.1 | YP_001083869.1 or YP_001084810.1 | -
ADPT: Adenine phosphoribosyltransferase | Adenine + 5-Phospho-alpha-D-ribose 1-diphosphate => AMP + Diphosphate | cytosol | 2.4.2.7, 2.4.2.8 | YP_001085979.1 | -
GLUPRT: Glutamine phosphoribosyldiphosphate amidotransferase | L-Glutamine + H2O + 5-Phospho-alpha-D-ribose 1-diphosphate => L-Glutamate + Diphosphate + 5-Phospho-beta-D-ribosylamine | cytosol | 2.4.2.14 | YP_001085276.1 | -
PPRGL: Phosphoribosylamine---glycine ligase | ATP + Glycine + 5-Phospho-beta-D-ribosylamine <=> ADP + N1-(5-Phospho-D-ribosyl)glycinamide + H+ + Phosphate | cytosol | 6.3.4.13 | YP_001085218.1 | -
GARFT: Phosphoribosylglycinamide formyltransferase | 10-Formyltetrahydrofolate + N1-(5-Phospho-D-ribosyl)glycinamide <=> N2-Formyl-N1-(5-phospho-D-ribosyl)glycinamide + H+ + 5,6,7,8-Tetrahydrofolate | cytosol | 2.1.2.2 | YP_001084505.1 or YP_001085625.1 | -
PRFGS: Phosphoribosylformylglycinamidine synthase | ATP + N2-Formyl-N1-(5-phospho-D-ribosyl)glycinamide + L-Glutamine + H2O => ADP + 2-(Formamido)-N1-(5-phospho-D-ribosyl)acetamidine + L-Glutamate + H+ + Phosphate | cytosol | 6.3.5.3 | YP_001085604.1 | -
AICART: Phosphoribosylaminoimidazolecarboxamide formyltransferase | 10-Formyltetrahydrofolate + 5-Amino-1-(5-Phospho-D-ribosyl)imidazole-4-carboxamide <=> 5-Formamido-1-(5-phospho-D-ribosyl)imidazole-4-carboxamide + 5,6,7,8-Tetrahydrofolate | cytosol | 2.1.2.3 | YP_001085216.1 or YP_001085217.1 | -
IMPC: IMP cyclohydrolase | H2O + IMP <=> 5-Formamido-1-(5-phospho-D-ribosyl)imidazole-4-carboxamide | cytosol | 2.1.2.3, 3.5.4.10 | YP_001085216.1 or YP_001085217.1 | -
GART: GAR transformylase-T | ATP + Formate + N1-(5-Phospho-D-ribosyl)glycinamide => ADP + N2-Formyl-N1-(5-phospho-D-ribosyl)glycinamide + H+ + Phosphate | cytosol | 2.1.2.- | YP_001084505.1 | -
HXPRT: Hypoxanthine phosphoribosyltransferase (Hypoxanthine) | Hypoxanthine + 5-Phospho-alpha-D-ribose 1-diphosphate => IMP + Diphosphate | cytosol | 2.4.2.8 | YP_001085979.1 | -
ADSS: Adenylosuccinate synthase | L-Aspartate + GTP + IMP => N6-(1,2-Dicarboxyethyl)-AMP + GDP + 2 H+ + Phosphate | cytosol | 6.3.4.4 | YP_001084211.1 | -
ADSL1r: Adenylsuccinate lyase | N6-(1,2-Dicarboxyethyl)-AMP <=> AMP + Fumarate | cytosol | 4.3.2.2 | YP_001085461.1 | -
ADSL2r: Adenylosuccinate lyase | (S)-2-[5-Amino-1-(5-phospho-D-ribosyl)imidazole-4-carboxamido]succinate <=> 5-Amino-1-(5-Phospho-D-ribosyl)imidazole-4-carboxamide + Fumarate | cytosol | 4.3.2.2 | YP_001085461.1 | -
IMPD: IMP dehydrogenase | H2O + IMP + NAD+ => H+ + NADH + Xanthosine 5'-phosphate | cytosol | 1.1.1.205 | YP_001084964.1 or YP_001086312.1 | -
GMPS: GMP synthase | ATP + Ammonium + Xanthosine 5'-phosphate => AMP + GMP + 2 H+ + Diphosphate | cytosol | 6.3.5.2 | YP_001086081.1 | -
NTD9: 5'-nucleotidase (GMP) | GMP + H2O => Guanosine + Phosphate | cytosol | 3.1.3.5 | YP_001084796.1 or YP_001085453.1 | -
PUNP3: Purine-nucleoside phosphorylase (Guanosine) | Guanosine + Phosphate <=> Guanine + Alpha-D-Ribose 1-phosphate | cytosol | 2.4.2.1, 2.4.2.15 | - | -
GUAD: Guanine deaminase | Guanine + H2O + H+ => Ammonium + Xanthine | cytosol | 3.5.4.3 | YP_001084345.1 or YP_001085977.1 | -
PUNP7: Purine-nucleoside phosphorylase (Xanthosine) | Phosphate + Xanthosine <=> Alpha-D-Ribose 1-phosphate + Xanthine | cytosol | 2.4.2.-, 2.4.2.1 | - | -
PUNP1: Purine-nucleoside phosphorylase (Adenosine) | Adenosine + Phosphate <=> Adenine + Alpha-D-Ribose 1-phosphate | cytosol | 2.4.2.1 | YP_001086410.1 | -
PUNP5: Purine-nucleoside phosphorylase (Inosine) | Inosine + Phosphate <=> Hypoxanthine + Alpha-D-Ribose 1-phosphate | cytosol | 2.4.2.1, 2.4.2.15 | - | -
HXAND: Hypoxanthine dehydrogenase | H2O + Hypoxanthine + NAD+ => H+ + NADH + Xanthine | cytosol | 1.17.1.4 | YP_001085385.1 and YP_001085386.1 | -
XAND: Xanthine dehydrogenase | H2O + NAD+ + Xanthine => H+ + NADH + Urate | cytosol | 1.17.1.4 | YP_001085385.1 and YP_001085386.1 | -
R09514: urate,NADH:oxygen oxidoreductase (5-hydroxyisourate forming) | Urate + NADH + H+ + O2 => 5-Hydroxyisourate + NAD+ + H2O | cytosol | - | YP_001086347.1 | -
XPPT: Xanthine phosphoribosyltransferase | 5-Phospho-alpha-D-ribose 1-diphosphate + Xanthine => Diphosphate + Xanthosine 5'-phosphate | cytosol | 2.4.2.22, 2.4.2.8 | YP_001085979.1 or YP_001086034.1 | -
GMPS2: GMP synthase | ATP + L-Glutamine + H2O + Xanthosine 5'-phosphate => AMP + L-Glutamate + GMP + 2 H+ + Diphosphate | cytosol | 6.3.5.2 | YP_001083217.1 or YP_001085136.1 or YP_001086081.1 | -
NTD10: 5'-nucleotidase (XMP) | H2O + Xanthosine 5'-phosphate => Phosphate + Xanthosine | cytosol | 3.1.3.5 | YP_001084796.1 or YP_001085453.1 | -
PUNP6: Purine-nucleoside phosphorylase (Deoxyinosine) | Deoxyinosine + Phosphate <=> 2-Deoxy-D-ribose 1-phosphate + Hypoxanthine | cytosol | 2.4.2.1, 2.4.2.4 | - | -
NTD11: 5'-nucleotidase (IMP) | H2O + IMP => Inosine + Phosphate | cytosol | 3.1.3.5, 3.1.3.99 | YP_001084796.1 or YP_001085453.1 | -
AIRCr: Phosphoribosylaminoimidazole carboxylase | 5-amino-1-(5-phospho-D-ribosyl)imidazole + CO2 <=> 5-amino-1-(5-phospho-D-ribosyl)imidazole-4-carboxylate + 2 H+ | cytosol | 4.1.1.21 | YP_001085473.1 | -
PRASCSi: Phosphoribosylaminoimidazolesuccinocarboxamide synthase | 5-amino-1-(5-phospho-D-ribosyl)imidazole-4-carboxylate + L-Aspartate + ATP => (S)-2-[5-Amino-1-(5-phospho-D-ribosyl)imidazole-4-carboxamido]succinate + ADP + 2 H+ + Phosphate | cytosol | 6.3.2.6 | YP_001086416.1 | -
AP4AH: Ap4A hydrolase | P1,P4-Bis(5'-adenosyl) tetraphosphate + H2O => 2 ADP + 2 H+ | cytosol | 3.6.1.41 | YP_001084707.1 or YP_001086000.1 | -
GTPDPK: GTP diphosphokinase | ATP + GTP => AMP + Guanosine 3'-diphosphate 5'-triphosphate | cytosol | 2.7.6.5 | YP_001083632.1 | -
GTPDPDP: Guanosine-5'-triphosphate,3'-diphosphate diphosphatase | Guanosine 3'-diphosphate 5'-triphosphate + H2O => H+ + Phosphate + Guanosine 3',5'-bis(diphosphate) | cytosol | 3.6.1.11, 3.6.1.40 | - | -
PPGPPDP: Guanosine-3',5'-bis(diphosphate) 3'-diphosphatase | H2O + Guanosine 3',5'-bis(diphosphate) => GDP + Diphosphate + H+ | cytosol | 3.1.7.2 | YP_001086171.1 | -
GUACYC: Guanylate cyclase | GTP => 3',5'-Cyclic GMP + Diphosphate | cytosol | 4.6.1.1, 4.6.1.2 | YP_001083601.1 or YP_001084654.1 or YP_001084655.1 or YP_001084724.1 or YP_001085892.1 or YP_001085991.1 or YP_001086287.1 | -
PDE4: 3',5'-cyclic-nucleotide phosphodiesterase | 3',5'-Cyclic GMP + H2O => GMP + H+ | cytosol | 3.1.4.17, 3.1.4.35 | YP_001084284.1 or YP_001085361.1 or YP_001086287.1 | -
NDP3: Nucleoside diphosphatase  GDP | GDP + H2O => GMP + H+ + Phosphate | cytosol | 3.6.1.42, 3.6.1.5, 3.6.1.6 | YP_001085457.1 | -
NDPK1: Nucleoside-diphosphate kinase (ATP:GDP) | ATP + GDP <=> ADP + GTP | cytosol | 2.7.4.6 | YP_001083553.1 | -
NTD7: 5'-nucleotidase (AMP) | AMP + H2O => Adenosine + Phosphate | cytosol | 3.1.3.5 | YP_001084796.1 or YP_001085453.1 | -
ADA: Adenosine deaminase | Adenosine + H2O + H+ => Inosine + Ammonium | cytosol | 3.5.4.4 | YP_001083760.1 or YP_001084169.2 or YP_001084598.1 | -
ADNK1: Adenosine kinase | Adenosine + ATP => ADP + AMP + H+ | cytosol | 2.7.1.20, 2.7.1.74 | YP_001084951.1 | -
NTP1: Nucleoside-triphosphatase (ATP) | ATP + H2O => ADP + H+ + Phosphate | cytosol | 3.6.1.15, 3.6.1.3, 3.6.1.5, 3.6.1.8, 3.6.3.1, 3.6.3.10, 3.6.3.11, 3.6.3.12, 3.6.3.14, 3.6.3.15, 3.6.3.16, 3.6.3.17, 3.6.3.18, 3.6.3.19, 3.6.3.2, 3.6.3.20, 3.6.3.21, 3.6.3.22, 3.6.3.23, 3.6.3.24, 3.6.3.25, 3.6.3.26, 3.6.3.27, 3.6.3.28, 3.6.3.29, 3.6.3.3, 3.6.3.30, 3.6.3.31, 3.6.3.32, 3.6.3.33, 3.6.3.34, 3.6.3.35, 3.6.3.36, 3.6.3.37, 3.6.3.38, 3.6.3.39, 3.6.3.4, 3.6.3.40, 3.6.3.41, 3.6.3.42, 3.6.3.43, 3.6.3.44, 3.6.3.46, 3.6.3.47, 3.6.3.48, 3.6.3.49, 3.6.3.5, 3.6.3.50, 3.6.3.51, 3.6.3.52, 3.6.3.53, 3.6.3.54, 3.6.3.6, 3.6.3.7, 3.6.3.8, 3.6.3.9, 3.6.4.1, 3.6.4.10, 3.6.4.11, 3.6.4.12, 3.6.4.13, 3.6.4.2, 3.6.4.3, 3.6.4.4, 3.6.4.5, 3.6.4.6, 3.6.4.7, 3.6.4.8, 3.6.4.9 | YP_001083586.1 or YP_001085530.1 | -
NTP3: Nucleoside-triphosphatase (GTP) | GTP + H2O => GDP + H+ + Phosphate | cytosol | 3.6.1.15, 3.6.1.5, 3.6.5.1, 3.6.5.2, 3.6.5.3, 3.6.5.4, 3.6.5.5, 3.6.5.6 | YP_001083586.1 or YP_001083902.1 or YP_001083968.1 or YP_001085996.1 or YP_001086402.1 or (YP_001083352.2 and YP_001083609.1 and YP_001083902.1) | -
NTPP10: Nucleoside triphosphate pyrophosphorylase (ditp) | DITP(4-) + H2O => DIMP C10H12N4O7P + H+ + Diphosphate | cytosol | 3.6.1.-, 3.6.1.66 | YP_001083634.1 | -
NTPP11: Nucleoside triphosphate pyrophosphorylase (xtp) | H2O + XTP => H+ + Diphosphate + Xanthosine 5'-phosphate | cytosol | 3.6.1.-, 3.6.1.66 | YP_001083634.1 | -
NTPP2: Nucleoside triphosphate pyrophosphorylase (gtp) | GTP + H2O => GMP + H+ + Diphosphate | cytosol | 3.6.1.-, 3.6.1.8, 3.6.1.9 | YP_001083634.1 or YP_001085311.1 | -
RNDR1: Ribonucleoside-diphosphate reductase (ADP) | ADP + Reduced thioredoxin => DADP + H2O + Oxidized thioredoxin | cytosol | 1.17.4.1 | YP_001083657.1 or YP_001085955.1 or YP_001085956.1 or (YP_001083788.1 and YP_001083789.1) | -
DADK: Deoxyadenylate kinase | ATP + DAMP <=> ADP + DADP | cytosol | 2.7.4.11, 2.7.4.13, 2.7.4.3 | YP_001084057.1 | -
NDPK8: Nucleoside-diphosphate kinase (ATP:dADP) | ATP + DADP <=> ADP + DATP | cytosol | 2.7.4.6 | YP_001083553.1 | -
RNDR2: Ribonucleoside-diphosphate reductase (GDP) | GDP + Reduced thioredoxin => DGDP + H2O + Oxidized thioredoxin | cytosol | 1.17.4.1 | YP_001083657.1 or YP_001085955.1 or YP_001085956.1 or (YP_001083788.1 and YP_001083789.1) | -
DGK1: Deoxyguanylate kinase (dGMP:ATP) | ATP + DGMP <=> ADP + DGDP | cytosol | 2.7.4.12, 2.7.4.13, 2.7.4.8 | YP_001086169.1 | -
NDPK5: Nucleoside-diphosphate kinase (ATP:dGDP) | ATP + DGDP <=> ADP + DGTP | cytosol | 2.7.4.6 | YP_001083553.1 | -
NTPP1: Nucleoside triphosphate pyrophosphorylase (dgtp) | DGTP + H2O => DGMP + H+ + Diphosphate | cytosol | 3.6.1.-, 3.6.1.19, 3.6.1.9 | YP_001083634.1 or YP_001085311.1 | -
NTD8: 5'-nucleotidase (dGMP) | DGMP + H2O => Deoxyguanosine + Phosphate | cytosol | 3.1.3.5, 3.1.3.89 | YP_001084796.1 or YP_001085453.1 | -
DGNSK: Deoxyguanosine kinase | ATP + Deoxyguanosine => ADP + DGMP + H+ | cytosol | 2.7.1.113, 2.7.1.145, 2.7.1.74 | - | -
NTPTP1: Nucleoside triphosphate tripolyhydrolase | DGTP + H2O => Deoxyguanosine + Inorganic triphosphate | cytosol | 3.1.5.1 | YP_001085605.1 | -
SADT: Sulfate adenylyltransferase | ATP + H+ + Sulfate => Adenosine 5'-phosphosulfate + Diphosphate | cytosol | 2.7.7.4 | YP_001084034.1 and YP_001084035.1 | -
ADSK: Adenylyl-sulfate kinase | Adenosine 5'-phosphosulfate + ATP => ADP + H+ + 3'-Phosphoadenylyl sulfate | cytosol | 2.7.1.25 | YP_001084035.1 | -
UGLYCH: Ureidoglycolate hydrolase | H2O + 2 H+ + (-)-Ureidoglycolate => CO2 + Glyoxylate + 2 Ammonium | cytosol | 3.5.1.116, 3.5.3.19 | YP_001086349.1 | -
UREA: Urease | H2O + 2 H+ + Urea => CO2 + 2 Ammonium | cytosol | 3.5.1.5 | YP_001084051.1 or (YP_001084046.1 and YP_001084047.1 and YP_001084048.2) or (YP_001084045.1 and YP_001084049.2 and YP_001084050.1 and YP_001084051.1 and YP_001084052.1) | -
DADA: Deoxyadenosine deaminase | Deoxyadenosine + H2O + H+ => Deoxyinosine + Ammonium | cytosol | 3.5.4.4 | YP_001083760.1 or YP_001084169.2 | -
DADNK: Deoxyadenosine kinase | ATP + Deoxyadenosine => ADP + DAMP + H+ | cytosol | 2.7.1.145, 2.7.1.74, 2.7.1.76 | YP_001084951.1 | -
NTD6: 5'-nucleotidase (dAMP) | DAMP + H2O => Deoxyadenosine + Phosphate | cytosol | 3.1.3.5, 3.1.3.89 | YP_001084796.1 or YP_001085453.1 | -
NDPK9: Nucleoside diphosphate kinase  ATPIDP | ATP + IDP <=> ADP + ITP | cytosol | 2.7.4.6 | YP_001083553.1 | -
NTP10: Nucleoside-triphosphatase (ITP) | H2O + ITP => H+ + IDP + Phosphate | cytosol | 3.6.1.5 | YP_001083586.1 | -
NTPP9: Nucleoside triphosphate pyrophosphorylase (itp) | H2O + ITP => H+ + IMP + Diphosphate | cytosol | 3.6.1.-, 3.6.1.8, 3.6.1.9 | YP_001083634.1 | -